peroxisome proliferator activated receptor promoter demethylation leads to Activation of specific nuclear receptors, PPAR-gamma activation
Key event relationship 1608, AOP-Wiki
Upstream event: peroxisome proliferator activated receptor promoter demethylation
Downstream event: Activation of specific nuclear receptors, PPAR-gamma activation

Part of:
- Epigenetic modification of PPARG leading to adipogenesis (AOP 72)